arsonoacetate degradation

Organisms with evidence: Shewanella sp. ANA-3, Salisediminibacterium selenitireducens, Chrysiogenes arsenatis
Source: MetaCyc
The source copy stores no step order; order and directions below are inferred from shared metabolites.

Identifier: P482-PWY
Synonyms: arsonoacetic acid degradation
Pathway class: Arsenic Compound Detoxification
Expected taxonomic range: Bacteria

Steps:
1. arsonoacetate + a reduced unknown electron carrier + H+ => arsenous acid + acetate + an oxidized unknown electron carrier (R425-RXN)
   no enzyme is linked to this step in the database
2. arsenous acid + an oxidized unknown electron carrier + H2O <=> arsenate + a reduced unknown electron carrier + 2 H+ (EC 1.20.99.1; 1.20.99.1-RXN)
   enzyme: respiratory arsenate reductase [Shewanella sp. ANA-3], encoded by arrA (Shewana3_2341) + arrB (Shewana3_2340)
   enzyme: respiratory arsenate reductase [Bacillus selenitireducens], encoded by arrA (Q6WIG0); cofactors: an iron-sulfur cluster, MoO2-molybdopterin cofactor
   enzyme: respiratory arsenate reductase [Chrysiogenes arsenatis], encoded by arrA (Q5Y818); cofactors: an iron-sulfur cluster; activated by bis(guanylyl molybdopterin) cofactor (allosteric), Zn2+ (allosteric)
   enzyme: respiratory arsenate reductase [Bacillus selenitireducens], encoded by arrB
   enzyme: respiratory arsenate reductase [Chrysiogenes arsenatis], encoded by arrB

Genes (2): arrA, arrB
